NADH dehydrogenase [ubiquinone] 1 alpha subcomplex subunit 8 (gene NDUFA8, UniProt P51970, HMDBP00130, locus 9q33.2); also called CI-19kD, CI-PGIV, Complex I-19kD, Complex I-PGIV, NADH-ubiquinone oxidoreductase 19 kDa subunit, SubName: cDNA, FLJ94833, Homo sapiens NADH dehydrogenase (ubiquinone) 1 alpha subcomplex, 8, 19kDa (NDUFA8), mRNA

Organism: Homo sapiens
Type: enzyme
Location: Mitochondrion
General function: Involved in NADH dehydrogenase (ubiquinone) activity
Specific function: Accessory subunit of the mitochondrial membrane respiratory chain NADH dehydrogenase (Complex I), that is believed not to be involved in catalysis. Complex I functions in the transfer of electrons from NADH to the respiratory chain. The immediate electron acceptor for the enzyme is believed to be ubiquinone
Domains: CHCH (PF06747)

Associated metabolites
NADH; Sulfide; Fe2+; NAD; FAD; QH2; Ubiquinone-1; Ubiquinone-2

References
PMID 15489334, PMID 16959974, PMID 12611891, PMID 9860297, PMID 9150947